Inhibitory microglial SIGLEC receptors recognize sialylated ligands and inhibit microglial responses
Therapeutic potential to target sialylation and SIGLECs in neurodegenerative and psychiatric diseases. Jannis Wißfeld, et al. Front Neurol. 2024;15(NA). PMC10961342, F1

Inhibitory microglial SIGLEC receptors recognize sialylated ligands and inhibit microglial responses. Sialic acids are typically found on the terminal position of sialylated glycolipids and glycoproteins on mammalian cells. Recognition of the sialylated ligands by immunoreceptor tyrosine-based inhibition motif (ITIM)-signaling SIGLEC receptors leads to inhibition of intracellular signals emanating from immunoreceptor tyrosine-based activation motif (ITAM)-signaling receptors. Consequently, the ITIM signaling pathway exerts a regulatory influence over various microglial responses, including phagocytosis, oxidative burst, inflammation, migration, and proliferation. SIGLEC receptors can take up their ligands via the ITIM signaling pathway, leading to homeostatic endocytosis. This dual functionality allows them to maintain cellular balance. Several cell membrane receptors likely converge on the ITAM/ITIM response to generate distinct signals through various intracellular second messenger pathways. Phosphatidylserine residues exposed on the outer membrane leaflet of damaged cells are recognized by triggering receptor expressed on myeloid cells 2 (TREM2), resulting in activatory signaling via the associated ITAM-containing protein transmembrane adapter protein transmembrane immune signaling adaptor TYROBP. Moreover, desialylation serves as a trigger for complement opsonization of factor C1 and complement activation via the C3 convertase. CR3, complement receptor 3 (depicted as a heterodimer of CD11b/lTGAM and CD18/ITGB2); ECM, extracellular matrix. Parts of the figure were drawn by using original or modified pictures from Servier Medical Art. Servier Medical Art by Servier is licensed under a Creative Commons Attribution 3.0 Unported License (https://creativecommons.org/licenses/by/3.0/)
